General induction and receptor signaling pathways of type I and type III IFNs
Interferon Lambda Genetics and Biology in Regulation of Viral Control. Emily A. Hemann, et al. Front Immunol. 2017;8:1707. PMC5723907, Figure 1

General induction and receptor signaling pathways of type I and type III IFNs. Recognition of virus by multiple pattern recognition receptor pathways leads to the activation of the transcription factors IRF1, IRF3, IRF7, and NF-κB to induce transcription, translation, and secretion of type I IFN (IFNα and IFNβ) and type III IFN [interferon lambda (IFNλ)]. Type I and type III IFNs signal to surrounding cells via distinct receptors to induce activation of the JAK–STAT pathway leading to the production of IFN-stimulated genes (ISGs) that can amplify the IFN signal and induce an antiviral state in infected cells/tissues.

Candidate Homo sapiens genes, from OCR of the figure and alias matching: IFNAR1, IFNAR2, JAK2, TYK2, JAK1, MAVS, STAT1, IRF9, IRF3, IRF1, IRF7
